gramicidin S biosynthesis (MetaCyc pathway)

5 reactions in ModelSEED biochemistry, ordered through shared intermediates.

1. ATP + L-Phenylalanine + ACP <=> PPi + AMP + (3R)-3-amino-4-phenylbutan-2-one-[NRPS-pcp]
  unnamed reaction, rxn48359
2. 4 ATP + Ornithine + L-Leucine + L-Proline + L-Valine + (3R)-3-amino-4-phenylbutan-2-one-[NRPS-pcp] <=> 4 PPi + 4 AMP + 4 H+ + 5-amino-2-(2-{[1-(2-amino-3-phenylpropanoyl)pyrrolidin-2-yl]formamido}-3-methylbutanamido)-N-(5-methyl-2-oxohexan-3-yl)pentanamide-[acp]
  RXN-9677.c, rxn25765
3. 2 5-amino-2-(2-{[1-(2-amino-3-phenylpropanoyl)pyrrolidin-2-yl]formamido}-3-methylbutanamido)-N-(5-methyl-2-oxohexan-3-yl)pentanamide-[acp] <=> 2 H+ + Gramicidin S + 2 NRPS-PCP-Proteins
  RXN-9678.c, rxn25766
4. ATP + L-Phenylalanine + NRPS-PCP-Proteins <=> PPi + AMP + (3R)-3-amino-4-phenylbutan-2-one-[NRPS-pcp]
  RXN-9676.c, rxn25764
5. 2 5-amino-2-(2-{[1-(2-amino-3-phenylpropanoyl)pyrrolidin-2-yl]formamido}-3-methylbutanamido)-N-(5-methyl-2-oxohexan-3-yl)pentanamide-[acp] <=> 2 H+ + Gramicidin S + 2 ACP
  unnamed reaction, rxn42007

Classes: Antibiotic Biosynthesis; Secondary Metabolite Biosynthesis